RHEA:29847: (2E)-tetradecenoyl-CoA = (3Z)-tetradecenoyl-CoA

Left side:
- (2E)-tetradecenoyl-CoA [trans-tetradec-2-enoyl-CoA(4−)]: CHEBI:61405; formula C35H56N7O17P3S, charge -4; SMILES CCCCCCCCCCC/C=C/C(=O)SCCNC(=O)CCNC(=O)[C@H](O)C(C)(C)COP(=O)([O-])OP(=O)([O-])OC[C@H]1O[C@@H](n2cnc3c(N)ncnc32)[C@H](O)[C@@H]1OP(=O)([O-])[O-]
Right side:
- (3Z)-tetradecenoyl-CoA [cis-tetradec-3-enoyl-CoA(4−)]: CHEBI:61968; formula C35H56N7O17P3S, charge -4; SMILES CCCCCCCCCC/C=C\CC(=O)SCCNC(=O)CCNC(=O)[C@H](O)C(C)(C)COP(=O)([O-])OP(=O)([O-])OC[C@H]1O[C@@H](n2cnc3c(N)ncnc32)[C@H](O)[C@@H]1OP(=O)([O-])[O-]
Reaction SMILES (left to right): CCCCCCCCCCC/C=C/C(=O)SCCNC(=O)CCNC(=O)[C@H](O)C(C)(C)COP(=O)([O-])OP(=O)([O-])OC[C@H]1O[C@@H](N2C=NC3=C(N)N=CN=C32)[C@H](O)[C@@H]1OP(=O)([O-])[O-]>>CCCCCCCCCC/C=C\CC(=O)SCCNC(=O)CCNC(=O)[C@H](O)C(C)(C)COP(=O)([O-])OP(=O)([O-])OC[C@H]1O[C@@H](N2C=NC3=C(N)N=CN=C32)[C@H](O)[C@@H]1OP(=O)([O-])[O-]
Status: approved, chemically balanced.
Gene Ontology function: GO:0004165 delta(3)-delta(2)-enoyl-CoA isomerase activity
Specific form of: a (3Z)-enoyl-CoA = a 4-saturated (2E)-enoyl-CoA (RHEA:45900)

Enzymes curated in Swiss-Prot (6 proteins, 3 organisms):
- Rattus norvegicus (Rat): Eci1, Enoyl-CoA delta isomerase 1, mitochondrial (P23965; physiological direction right-to-left; experimental; PMID:11781327); Eci2, Enoyl-CoA delta isomerase 2 (Q5XIC0; physiological direction right-to-left; experimental; PMID:11781327)
- Homo sapiens (Human): ECI2, Enoyl-CoA delta isomerase 2 (O75521; physiological direction right-to-left; by similarity); ECI1, Enoyl-CoA delta isomerase 1, mitochondrial (P42126; physiological direction right-to-left; curator inference; PMID:26474213, PMID:7818490)
- Mus musculus (Mouse): Eci1, Enoyl-CoA delta isomerase 1, mitochondrial (P42125; physiological direction right-to-left; by similarity); Eci2, Enoyl-CoA delta isomerase 2 (Q9WUR2; physiological direction right-to-left; by similarity)

Literature: PMID:12535077, PMID:11781327
